Pathway: phospholipid metabolism
Organism: Wolbachia pipientis wMel

Class: Lipid metabolism

Member: Phosphate acyltransferase, gene plsX (WD_0986), UniProt Q73GG8, EC 2.3.1.274
  a fatty acyl-[ACP] + phosphate = an acyl phosphate + holo-[ACP] [RHEA:42292]
  Location: Cytoplasm
  Function: Catalyzes the reversible formation of acyl-phosphate (acyl-PO(4)) from acyl-[acyl-carrier-protein] (acyl-ACP). This enzyme utilizes acyl-ACP as fatty acyl donor, but not acyl-CoA.
  Evidence for the pathway: by sequence model
Member: Glycerol-3-phosphate acyltransferase, gene plsY (WD_1045), UniProt Q73GB4, EC 2.3.1.275
  an acyl phosphate + sn-glycerol 3-phosphate = a 1-acyl-sn-glycero-3-phosphate + phosphate [RHEA:34075]
  Location: Cell membrane; Multi-pass membrane protein
  Evidence for the pathway: by sequence model
